Pathway figure: Bacterial platform for fermentative production of plant alkaloids
Paper: A bacterial platform for fermentative production of plant alkaloids. Akira Nakagawa, et al. Nat Commun. 2011 May;2:326. PMC3112539, F1
Candidate Homo sapiens genes, from OCR of the figure and alias matching: TKT, DDR2, LAP3, OFCC1, PAEP, PREP, PTPN22, PDP1, DLAT, DLD, PDHA1, PDHA2, PDHB, PDHX, SPTA1, TYR

Caption: For over-production, four enzymes (TKT, PEPS, fbr-DAHPS and fbr-CM/PDH) are overexpressed. Black box indicates the common aromatic pathway. The tailor-made biosynthetic pathway (blue) consisted of TYR, DODC and MAO. The plant biosynthetic pathway (red) was modified to circumvent the CYP80B reaction. CNMT, coclaurine-N-methyltransferase of Coptis japonica (GenBank accession number AB061863); DAHPS, 3-deoxy-D-arabino-heptulosonate-7-phosphate synthase (aroGfbr, GenBank accession number J01591); DODC, DOPA decarboxylase of Pseudomonas putida (GenBank accession number AE015451); , ; fbr, feedback-inhibition-resistant; fbr-CM/PDH, fbr-chorismate mutase/prephenate dehydrogenase (tyrAfbr, GenBank accession number M10431); , ; MAO, monoamine oxidase of Micrococcus luteus (GenBank accession number AB010716); NCS, norcoclaurine synthetase of C. japonica (GenBank accession number AB267399); PEPS, phosphoenolpyruvate (PEP) synthetase (ppsA, GenBank accession number X59381); TKT, transketolase (tktA, GenBank accession number X68025); TYR, tyrosinase of Streptomyces castaneoglobisporus (ScTYR containing tyrosinase and its adaptor protein, ORF378, GenBank accession numbers AY254101 and AY254102) or tyrosinase of Ralstonia solanacearum (RsTYR, Rcs0337, GenBank accession number AL646052); , ; 6OMT, norcoclaurine 6-O-methyltransferase of C. japonica (GenBank accession number D29811); 4′OMT, 3′-hydroxy-N-methylcoclaurine 4′-O-methyltransferase of C. japonica (GenBank accession number D29812).
